Organism: Drosophila melanogaster

Components:
CG33774 (Dolichyl-diphosphooligosaccharide--protein glycosyltransferase subunit Ost4, UniProt A1Z7U3)
Ost48 (Dolichyl-diphosphooligosaccharide--protein glycosyltransferase 48 kDa subunit, UniProt Q24319)
CG33303 (UniProt Q76NQ0)
OstDelta (UniProt Q7K110)
CG31460 (Protein KRTCAP2 homolog, UniProt Q8INQ7)
Ostgamma (UniProt Q8SY53)
Dad1 (Dolichyl-diphosphooligosaccharide--protein glycosyltransferase subunit DAD1, UniProt Q9VLM5)
CG9662 (Oligosaccharyltransferase complex subunit C, UniProt Q9VQP9)
Stt3A (UniProt Q9VRE0)
kud (Transmembrane protein 258, UniProt Q9VVA8)

EC: 2.4.99.18
Rhea reactions: RHEA:22980
Evidence: biological system reconstruction evidence based on inference from background scientific knowledge used in manual assertion (ECO:0005547)
References: PMID 25940448

Complex: Oligosaccharyltransferase A complex
Complex Portal accession: CPX-8761

Transfers the dolicholphosphate-linked core oligosaccharide to selected Asn-X-Ser/Thr sequences of the nascent polypeptide chain, a key step in N-glycosylation of secretory and membrane-bound proteins in the lumen of the endoplasmic reticulum.

Gene Ontology: oligosaccharyl transferase activity (GO:0004576); endoplasmic reticulum membrane (GO:0005789); oligosaccharyltransferase complex (GO:0008250)